An enzyme

Reaction
tauropine + NAD+ + H2O = taurine + pyruvate + NADH + H+

Reactions in KEGG
Tauropine + NAD+ + H2O <=> Taurine + Pyruvate + NADH + H+ (R01683)

Substrates
tauropine; NAD+; H2O

Products
taurine; pyruvate; NADH; H+

This enzyme is tauropine dehydrogenase.
EC 1.5.1.23
Class: Oxidoreductases > Acting on the CH-NH group of donors > With NAD+ or NADP+ as acceptor
Systematic name: N2-(D-1-carboxyethyl)taurine:NAD+ oxidoreductase (taurine-forming)
Also called: 2-N-(D-1-carboxyethyl)taurine:NAD+ oxidoreductase (taurine-forming)

Comment
In the reverse reaction, alanine can act instead of taurine, but more slowly, and 2-oxobutanoate and 2-oxopentanoate can act instead of pyruvate.

Orthologs
tauropine dehydrogenase (TADH, K23235)

History
EC 1.5.1.23 created 1989

References
Gade G. Purification and properties of tauropine dehydrogenase from the shell adductor muscle of the ormer, Haliotis lamellosa. Eur J Biochem 160:311-8 (1986) PMID:3769931
